Organism: Arabidopsis thaliana (Mouse-ear cress)

Member: Elongation factor G, chloroplastic, gene CPEFG (At1g62750), UniProt Q9SI75
  Location: Plastid, chloroplast
  Function: Chloroplast-localized elongation factor EF-G involved in protein synthesis in plastids. Catalyzes the GTP-dependent ribosomal translocation step during translation elongation. During this step, the ribosome changes from the pre-translocational (PRE) to the post-translocational (POST) state as the newly formed A-site-bound peptidyl-tRNA and P-site-bound deacylated tRNA move to the P and E sites, respectively. Catalyzes the coordinated movement of the two tRNA molecules, the mRNA and conformational changes in the ribosome. Required for the eoplasts redifferentiation into chloroplasts after germination.
  Evidence for the pathway: by sequence model
Member: Elongation factor 2, gene LOS1 (At1g56070/At1g56075), UniProt Q9ASR1, EC 3.6.5.-
  GTP + H2O => GDP + phosphate + H(+) [RHEA:19669]
  Location: Cytoplasm
  Function: Catalyzes the GTP-dependent ribosomal translocation step during translation elongation. During this step, the ribosome changes from the pre-translocational (PRE) to the post-translocational (POST) state as the newly formed A-site-bound peptidyl-tRNA and P-site-bound deacylated tRNA move to the P and E sites, respectively. Catalyzes the coordinated movement of the two tRNA molecules, the mRNA and conformational changes in the ribosome (By similarity). Involved in cold responses leading to freezing tolerance via the induction of cold-responsive genes (PubMed:12032361, PubMed:9401119).
  Evidence for the pathway: by similarity
Member: Elongation factor G-1, mitochondrial, gene MEFG1 (At1g45332), UniProt Q9C641
  Location: Mitochondrion
  Function: Mitochondrial GTPase that catalyzes the GTP-dependent ribosomal translocation step during translation elongation. During this step, the ribosome changes from the pre-translocational (PRE) to the post-translocational (POST) state as the newly formed A-site-bound peptidyl-tRNA and P-site-bound deacylated tRNA move to the P and E sites, respectively. Catalyzes the coordinated movement of the two tRNA molecules, the mRNA and conformational changes in the ribosome.
  Evidence for the pathway: by sequence model
Member: Elongation factor G-2, mitochondrial, gene MEFG2 (At2g45030), UniProt F4IW10
  Location: Mitochondrion
  Function: Mitochondrial GTPase that catalyzes the GTP-dependent ribosomal translocation step during translation elongation. During this step, the ribosome changes from the pre-translocational (PRE) to the post-translocational (POST) state as the newly formed A-site-bound peptidyl-tRNA and P-site-bound deacylated tRNA move to the P and E sites, respectively. Catalyzes the coordinated movement of the two tRNA molecules, the mRNA and conformational changes in the ribosome.
  Evidence for the pathway: by sequence model

Pathway: polypeptide chain elongation (protein biosynthesis) in Arabidopsis thaliana (Mouse-ear cress).
